sigX-rsiX
Bacillus subtilis 168, DBTBS 4.1

Genes
Genes Synonyms Direction Genome position Function COG ID
sigX ypuM - 2414627..2415211 COG1595K
rsiX ypuN - 2413585..2414691

 

Operon evidence: Northern blotting (1.8 kb transcript)
Reference: Azevedo V, et al. (1993), Horsburgh MJ, et al. (2001), Genbank L09228

Promoters

Binding factor Regulation Location Absolute position Binding seq.(cis-element) Experimental evidence
SigA Promoter -40:+4 2415259..2415302 TTCCCTTCCAAATTCCAGTTACTCGTAATATAGTTGTAATGTAA Huang X, et al. (1997): RO PE RG
Huang X & Helmann JD (1998): PE
SigX Promoter -37:+5 2415224..2415265 AATGTAACTTTTCAAGCTATTCATACGACAAAAAAGTGAACG Huang X, et al. (1997): RO, in-vitro transcription, PE DB RG
Huang X & Helmann JD (1998): SDM RG DB PE
YvrH Positive ND ND ND Serizawa M, et al. (2005): NB DB AR RG

Terminator

Terminator sequence Absolute position Position from stop codon Free energy [kcal/mol] Downstream of
AAAAAGAGCCCTTTAAGGCTCTTTTTTAGTTGCTAT
     >>>>>      <<<<<
2413566..2413581
4..19
-8.6
rsiX
